Glutamate Metabolism in Escherichia coli O103:H2 str. 12009
Subsystem of iECO103_1326, a genome-scale metabolic model of Escherichia coli O103:H2 str. 12009. It holds 6 reactions and 10 genes.

1. Glutaminase, EC 6.3.5.2, 4.3.3.6, 6.3.5.5, 1.4.7.1, 6.3.5.4, 3.5.1.2, 6.3.4.2, 1.4.1.13, 3.5.1.38
   L-Glutamine + H2O => L-Glutamate + Ammonium  (periplasm)
   Genes: ansB

2. Glutamine synthetase, EC 6.3.1.2
   ATP + L-Glutamate + Ammonium => ADP + L-Glutamine + H+ + Phosphate  (cytosol)
   Genes: glnA or puuA

3. Glutaminase, EC 6.3.5.2, 4.3.3.6, 6.3.5.5, 1.4.7.1, 6.3.5.4, 3.5.1.2, 6.3.4.2, 1.4.1.13, 3.5.1.38
   L-Glutamine + H2O => L-Glutamate + Ammonium  (cytosol)
   Genes: pabB or ybaS or yneH

4. Glutamate Decarboxylase, EC 4.1.1.15
   L-Glutamate + H+ => 4-Aminobutanoate + CO2  (cytosol)
   Genes: gadB

5. Glutamate dehydrogenase (NADP), EC 1.4.1.13, 1.4.1.3, 1.4.1.4
   L-Glutamate + H2O + Nicotinamide adenine dinucleotide phosphate <=> 2-Oxoglutarate + H+ + Nicotinamide adenine dinucleotide phosphate - reduced + Ammonium  (cytosol)
   Genes: gdhA

6. Glutamate synthase (NADPH), EC 1.4.1.13
   2-Oxoglutarate + L-Glutamine + H+ + Nicotinamide adenine dinucleotide phosphate - reduced => 2 L-Glutamate + Nicotinamide adenine dinucleotide phosphate  (cytosol)
   Genes: gltB and gltD

Genes: glnA, puuA, gadB, gdhA, pabB, ybaS, yneH, ansB, gltB, gltD